Ortholog: small nucleolar RNA SNORA24
KEGG ortholog K26331
Symbol: SNORA24, ACA24

Genes in model organisms
  Homo sapiens (human): SNORA24B, 124900558, SNORA24
  Mus musculus (house mouse): Snora24, Gm24172, Gm26458, Gm24252
  Rattus norvegicus (rat): 120096788, Snora24b, 120100362, 120100363, 120101240, 120101241
